lysosome lumen
Organism: Homo sapiens
Source: Ramilowski location, location

Members (8):
- ACP2, CD1E, FASLG, NEU1, NEU4, PDGFRB, PLBD2, RNASET2